EC 1.11.1.B2: chloride peroxidase (vanadium-containing) (BRENDA) (part 1 of 2)
Synonyms: CPO, Mcl24, NapH1, vanadium chloroperoxidase, vanadium-containing chloroperoxidase, vanadium-containing peroxidase, vanadium-dependent chloroperoxidases, vanadium-dependent haloperoxidase, vCPO

Protein in Curvularia inaequalis: CPO (P49053) [ten Brink 2000, Barnett 1997, Renirie 2000, Hemrika 1999, Simons 1995, Van Schijndel 1994, Macedo-Ribeiro 1999, Ortiz-Bermudez 2003, Tanaka 2003, Tanaka 2004, Hasan 2006, Renirie 2008, Zhang 2008, Hoogenkamp 2009, Winter 2009, Geethalakshmi 2009, Renirie 2010, Renirie 2009, Persoon 2013, Dong 2017, Gupta 2015]; CPO (P49053) (recombinantly overexpressed in Saccharomyces cerevisiae) [de Macedo-Ribeiro 2008]; CPO (P49053) (Helminthosporium inaequale) [Mubarak 2020, McLauchlan 2018, Anderson 2020]
Reaction and mechanism in Curvularia inaequalis: RH + Cl- + H2O2 + H+ = RCl + 2 H2O (QM/MM calculations are used to study the structural properties, ground state energies, NMR and UVยvis spectra of different models of the resting states of the vanadium dependent chloroperoxidase) [Zhang 2008]; RH + Cl- + H2O2 + H+ = RCl + 2 H2O (biosynthesis of hypochlorite proceeds in two steps: H2O2 activation on the vanadium center to form an end-on V(V)-hydroperoxo complex, followed by OH+ transfer from hydroperoxo to chloride on the vanadium center to form hypochlorite. The initial reaction starts with a proton transfer from H2O2 to the equatorial OH group of the VV(O)2(OH)2- active site, followed by hydroperoxo binding and water release to form the highly stable vanadium-hydroperoxo-dioxo-hydroxo complex. A further proton transfer from an active-site His or Lys residue can lead to the vanadium-peroxo-hydroxo-oxo complex, which is assign as a dead-end complex unable to react further to hypochlorite products. The mechanisms are considered under various protonation state, and the most effective is the one with His404 singly protonated. Vanadium is a spectator ion that does not change its oxidation state during the reaction mechanism but holds and positions the H2O2 substrate and guides its proton-relay steps through its oxo and hydroxo ligands. The reaction is highly sensitive to local changes in the protonation state. The oxygen atom of HOCl exclusively derives from H2O2) [Mubarak 2020]; RH + Cl- + H2O2 + H+ = RCl + 2 H2O (the catalytic cycle imposes changes in the coordination geometry of the vanadium to accommodate the peroxidovanadium(V) intermediate in an environment of as a distorted square pyramidal geometry. During the catalytic cycle, this intermediate converts to a trigonal bipyramidal intermediate before losing the halogen and forming a tetrahedral vanadium-protein intermediate. The catalysis is facilitated by a proton-relay system supplied by the second sphere coordination environment, and the changes in the coordination environment of the vanadium(V) making this process unique among protein catalyzed processes. The active site is very tightly regulated with only minor changes in the coordination geometry. The coordination geometry in the protein structures deviates from that found for both small molecules crystallized in the absence of protein and the reported functional small molecule model compounds. The catalytic mechanism for oxidation of organic substrates catalyzed by haloperoxidases does not change the oxidation state of the vanadium(V) although the vanadium is present as protein bound intermediate with a coordination number altering from four to six) [McLauchlan 2018]
Natural substrates and products in Curvularia inaequalis: repression by addition of glucose [Barnett 1997]; the enzyme may have a role in the natural production of high-molecular-weight chloroaromatics and in lignin breakdown [Ortiz-Bermudez 2003]; Br- + H2O2 + H+ -> HOBr + H2O [Renirie 2010]; Cl- + H2O2 + H+ -> HOCl + H2O [Renirie 2010, Renirie 2009]; I- + H2O2 + H+ -> HOI + H2O [Renirie 2010]; RH + Cl- + H2O2 + H+ -> RCl + 2 H2O [Mubarak 2020, McLauchlan 2018]; RH + Br- + H2O2 + H+ -> RBr + 2 H2O [McLauchlan 2018]; RH + I- + H2O2 + H+ -> RI + 2 H2O [McLauchlan 2018]
Substrates and products in Curvularia inaequalis: oxidation of 2,2'-azino-bis(3-ethylbenzthiazoline-6-sulfonic acid) [ten Brink 2000]; monochlorodimedon + Cl- + H2O2 -> dichlorodimedon + H2O [Renirie 2000, Hemrika 1999, Renirie 2010, Renirie 2009]; monochlorodimedone + Br- + H2O2 -> ? [Renirie 2000]; 1,1-dimethyl-4-chloro-3,5-cyclohexanedione + Cl- + H2O -> ? [Simons 1995]; 1-(4-ethoxy-3-methoxyphenyl)-2-(2-methoxyphenoxy)-1,3-dihydroxypropane + Cl- + H2O2 -> ? (product: uncleaved chlorinated derivatives of 1-(4-ethoxy-3-methoxyphenyl)-2-(2-methoxyphenoxy)-1,3-dihydroxypropane + 1-chloro-4-ethoxy-3-methoxybenzene + 1,2-dichloro-4-ethoxy-5-methoxybenzene. 1-chloro-4-ethoxy-3-methoxybenzene and 1,2-dichloro-4-ethoxy-5-methoxybenzene are cleavage products of the chlorinated derivatives of 1-(4-ethoxy-3-methoxyphenyl)-2-(2-methoxyphenoxy)-1,3-dihydroxypropane) [Ortiz-Bermudez 2003]; monochlorodimedone + Br- + H2O2 -> monobromo-monochlorodimedone + H2O [Tanaka 2003]; monochlorodimedone + Cl- + H2O2 -> dichlorodimedone + H2O [Tanaka 2003]; Br- + H2O2 + 1,1-dimethyl-4-chloro-3,5-cyclohexanedione -> ? (i.e. monochlorodimedone) [Tanaka 2004]; Cl- + H2O2 + 1,1-dimethyl-4-chloro-3,5-cyclohexanedione -> ? (i.e. monochlorodimedone) [Tanaka 2004]; Br- + H2O2 + 1,1-dimethyl-4-chloro-3,5-cyclohexanedione -> ? (i.e. monochlorodimedone, brominating activity of chloroperoxidase) [Hasan 2006]; the alkalophilic P395D/L241V/T343A mutant of vanadium chloroperoxidase shows bactericidal and virucidal activity [Renirie 2008]; Br- + H2O2 + H+ -> HOBr + H2O [Hoogenkamp 2009]; Cl- + H2O2 + H+ -> HOCl + H2O [Hoogenkamp 2009, Winter 2009]; monochlorodimedone + chloride + H2O2 + H+ -> dichlorodimedone + H2O [Persoon 2013]; cyclohexene + KBr + H2O2 -> 2-bromocyclohexan-1-ol + 2 H2O [Dong 2017]; hept-1-ene + KBr + H2O2 -> 1-bromoheptan-2-ol + 2 H2O [Dong 2017]; styrene + KBr + H2O2 -> 2-bromo-1-phenylethan-1-ol + 2-phenyloxirane + 2 H2O [Dong 2017]; styrene + KCl + H2O2 -> 2-chloro-1-phenylethan-1-ol + 2 H2O [Dong 2017]; [(1E)-prop-1-en-1-yl]benzene + KBr + H2O2 -> (1R,2R)-2-bromo-1-phenylpropan-1-ol + 2 H2O [Dong 2017]; [(1Z)-prop-1-en-1-yl]benzene + KBr + H2O2 -> (1R,2S)-2-bromo-1-phenylpropan-1-ol + 2 H2O [Dong 2017]; catalytic cycle and function of the vanadium atom in the reaction mechanism, computational study using large cluster model complexes, possible pathways, and active-site protonation states, overview [Mubarak 2020]; vanadium-dependent chloroperoxidases catalyze reactions involving peroxides and chloride, bromide, or iodide ions [McLauchlan 2018]
Cofactors in Curvularia inaequalis: non-heme chloroperoxidase [ten Brink 2000, Barnett 1997, Renirie 2000]; vanadate cofactor [Mubarak 2020, McLauchlan 2018]; vanadate cofactor (complex hydrogen bonding around the vanadate cofactor, Atoms-in-molecules (AIM) analysis) [Anderson 2020]
Metals and ions in Curvularia inaequalis: Vanadium (vanadium enzyme) [ten Brink 2000, Barnett 1997, Renirie 2000, Hemrika 1999, Simons 1995, Van Schijndel 1994]; Zinc (contains 0.3 mol of zinc per mol of enzyme) [Simons 1995]; Vanadium (the vanadate binding pocket seems to form a very rigid frame stabilizing oxyanion binding) [Macedo-Ribeiro 1999]; Vanadium (enzyme contains vanadium) [Ortiz-Bermudez 2003]; Vanadium (substitution of vanadate in the active site by phosphate leads to inactivation of the enzyme. Pervanadate is bound much more strongly to the enzyme than vanadate) [Tanaka 2004]; Vanadium [Hasan 2006]; vanadate [Winter 2009, Geethalakshmi 2009]; Vanadium (the enzyme contains vanadium) [Renirie 2010, Renirie 2009]; vanadate (the vanadate cofactor changes its protonation from quadruply protonated at pH 6.3 to triply protonated at pH 7.3 to doubly protonated at pH 8.3. In the mutant P395D/L241V/T343A, the vanadate protonation is the same at pH 5.0 and 8.3, and the cofactor is doubly protonated) [Gupta 2015]; Vanadium (the active-site vanadium(V) ion is linked to the protein via a histidine residue. Vanadium is a spectator ion that does not change its oxidation state during the reaction mechanism but holds and positions the H2O2 substrate and guides its proton-relay steps through its oxo and hydroxo ligands) [Mubarak 2020]; Vanadium (required vanadium as a transition metal ion that readily converts among oxidations states has the potential to support catalytic processes through oxidation/reduction chemistry as well as hydrolytic chemistry. Coordination chemistry of the vanadium(V) center in the different vanadium-haloperoxidases, overview. Once the V-atom reacts with H2O2 and the peroxidovanadium(V) complex forms, a different coordination environment is formed which is critical for facilitation of the catalysis under mild conditions) [McLauchlan 2018]; Vanadium (required, electronic structure of the vanadate protonation states, overview) [Anderson 2020]
Inhibitors (-) in Curvularia inaequalis: Cl- (pH 4.1: mixed type inhibition with respect to H2O2, pH 3.1: competitive inhibition) [Van Schijndel 1994]; NO3- (pH 5.5: competitive inhibition of the chlorination reaction with respect to chloride, uncompetitive with respect to H2O2) [Van Schijndel 1994]; Br- (inhibition of mutant enzyme S402A between pH 3.5 and 4.5: concentrations greater than 0.2 mM inhibit, between pH 5.0 and 5.5: concentrations above 0.5 mM inhibit, between pH 6.0 and 6.3: 0.5 mM does not inhibit the mutant enzyme) [Tanaka 2003]; azide (uncompetitive; uncompetitive inhibition, inhibition constant: 50 nM) [Tanaka 2004]; hydrazine (uncompetitive; uncompetitive inhibition, inhibition constant: 0.3 mM) [Tanaka 2004]; hydroxylamine (competitive and uncompetitive inhibition; inhibits rVCPO both competitively and uncompetitively. The competitive inhibition constant: 0.04 mM, uncompetitive inhibition 0.08 mM) [Tanaka 2004]; phosphate (substitution of vanadate in the active site by phosphate leads to inactivation of the enzyme. Presence of H2O2 prevents inactivation by phosphate; substitution of vanadate in the active site by phosphate leads to inactivation. Presence of H2O2 prevents the inactivation) [Tanaka 2004]
Ki in Curvularia inaequalis: 0.04 mM for hydroxylamine (competitive inhibition constant) [Tanaka 2004]; 0.08 mM for hydroxylamine (uncompetitive inhibition constant) [Tanaka 2004]; 0.35 mM for hydrazine [Tanaka 2004]
KM in Curvularia inaequalis: 0.04 mM for H2O2 [Hemrika 1999]; 0.9 mM for Cl- [Hemrika 1999]; Km-value for Cl- is pH-dependent whereas the Km-value for Br- is hardly pH-dependent [Tanaka 2003]; 1.15 mM for Cl- (pH 5.0, recombinant VCPO) [Tanaka 2003]; 1.3 mM for H2O2 (pH 6.3, mutant enzyme S402A) [Tanaka 2003]; 2.6 mM for H2O2 (pH 6.3, recombinant VCPO) [Tanaka 2003]; 10.2 mM for Cl- (pH 6.3, recombinant VCPO) [Tanaka 2003]; 15 mM for Br- (pH 5.0, recombinant VCPO) [Tanaka 2003]; 15.3 mM for Br- (pH 5.0, mutant enzyme S402A) [Tanaka 2003]; 15.5 mM for Cl- (pH 5.0, mutant enzyme S402A) [Tanaka 2003]; 16.4 mM for Cl- (pH 5.0, mutant enzyme F397H) [Tanaka 2003]; 19.9 mM for Br- (pH 6.3, mutant enzyme S402A) [Tanaka 2003]; 25.8 mM for Br- (pH 6.3, recombinant VCPO) [Tanaka 2003]; 49.1 mM for H2O2 (pH 5.0, recombinant VCPO) [Tanaka 2003]; 66.7 mM for Br- (pH 5.0, mutant enzyme F397H) [Tanaka 2003]; 81.2 mM for H2O2 (pH 5.0, mutant enzyme S402A) [Tanaka 2003]; 174 mM for Cl- (pH 6.3, mutant enzyme S402A) [Tanaka 2003]; 177 mM for Br- (pH pH 6.3, mutant enzyme F397H) [Tanaka 2003]; 474 mM for Cl- (pH pH 6.3, mutant enzyme F397H) [Tanaka 2003]; 20 mM for Cl- (pH 5.5) [Hoogenkamp 2009]
kcat in Curvularia inaequalis: 1.13 s-1 for Cl- (pH 5.0, mutant enzyme S402A) [Tanaka 2003]; 1.42 s-1 for Cl- (pH 6.3, mutant enzyme S402A) [Tanaka 2003]; 5.7 s-1 for Cl- (pH pH 6.3, mutant enzyme F397H) [Tanaka 2003]; 6.5 s-1 for Cl- (pH 5.0, mutant enzyme F397H) [Tanaka 2003]; 7.3 s-1 for Cl- (pH 6.3, recombinant VCPO) [Tanaka 2003]; 8.1 s-1 for Br- (pH 6.3, mutant enzyme S402A) [Tanaka 2003]; 15.2 s-1 for H2O2 (pH 6.3, recombinant VCPO) [Tanaka 2003]; 21.3 s-1 for Br- (pH 6.3, recombinant VCPO) [Tanaka 2003]; 23 s-1 for Cl- (pH 5.0, recombinant VCPO) [Tanaka 2003]; 33.5 s-1 for Br- (pH pH 6.3, mutant enzyme F397H) [Tanaka 2003]; 63.8 s-1 for H2O2 (pH 5.0, mutant enzyme S402A) [Tanaka 2003]; 81.7 s-1 for Br- (pH 5.0, mutant enzyme S402A) [Tanaka 2003]; 84.4 s-1 for Br- (pH 5.0, mutant enzyme F397H) [Tanaka 2003]; 183 s-1 for H2O2 (pH 5.0, recombinant VCPO) [Tanaka 2003]; 200 s-1 for Br- (pH 5.0, recombinant VCPO) [Tanaka 2003]
Function in Curvularia inaequalis: the active-site vanadium(V)-trioxo-hydroxo species is bound to His496. It is in trigonal bipyramidal symmetry and held in position with a string of polar (hydrogen-bonding) residues including those of Lys353, Arg360, Ser402, His404, and Arg490. As such, the active site is arranged in a tight hydrogen-bonding network, and a proton relay machinery appears to be available that can bring external protons into the active site to participate in the catalytic cycle. Active-site structure, overview. Computational modeling is performed using a combination of molecular mechanics (MM), molecular dynamics (MD), and density functional theory (DFT) calculations on cluster models. One narrow channel entering the active-site pocket with a cavity on the surface, where an organic substrate can attach. The channel connects the vanadium active site with the protein surface through the space in between the His404 and Arg490 residues. Consequently, hydrogen peroxide is inserted into the cavity at the end of the channel. Analysis of the catalytic cycle [Mubarak 2020]; physiological function (vanadium haloperoxidases are one of the few enzymes in nature that utilize a vanadium center and catalyze the halogenation of substrates through the biosynthesis of hypohalite. Vanadium chloroperoxidases (VCPOs) bind and activate hydrogen peroxide and in a reaction with chloride convert it into hypochlorite as a precursor for a substrate chlorination reaction) [Mubarak 2020]; evolution (vanadium-dependent haloperoxidases (VPXOs) are a class of enzymes that catalyze selective oxidation reactions for which vanadium is an essential cofactor converting halides to form halogenated organic products and water. These enzymes include chloroperoxidase and bromoperoxidase, which have very different protein sequences and sizes, but regardless the coordination environment of the active sites is constant. Coordination chemistry of the vanadium(V) center in the different vanadium-haloperoxidases, overview) [McLauchlan 2018]; structure of bound peroxidovanadium(V) in the active site of the vanadium-containing haloperoxidases, overview. The V-atom in the peroxidovanadium(V)-protein complex is in a distorted square pyramidal geometry (SPY-5) but the formation of this intermediate is clearly an important reason supporting the catalysis [McLauchlan 2018]; physiological function (vanadium-dependent chloroperoxidases catalyze reactions involving peroxides and chloride, bromide, or iodide ions) [McLauchlan 2018]
Function in Curvularia inaequalis: calculation of higher protonation states and of a distict resting state for vanadium chloroperoxidase using quantum mechanics/molecular mechanics (QM/MM), with an atom-in-molecules analysis, overview. Di- and triprotonated states are identified as being candidates for the resting state based on a comparison of relative energies. The quadprotonated states as well as some of the triprotonated states are ruled out as the resting state. Structure of the active site of vanadium chloroperoxidase (VCPO) with bound vanadate cofactor in an unprotonated state [Anderson 2020]
Localisation in Curvularia inaequalis: extracellular [Barnett 1997]
Post-translational modification in Curvularia inaequalis: no glycoprotein [Simons 1995]
Variants in Curvularia inaequalis: D292A (strongly impaired in the ability to oxidize chloride but still oxidizes bromide, although inactivation occurs during turnover) [Renirie 2000]; H404A (strongly impaired in the ability to oxidize chloride but still oxidizes bromide, although inactivation occurs during turnover, reduced affinity for vanadium) [Renirie 2000]; H496A (enzyme loses the ability to bind vanadate covalently, resulting in an inactive enzyme) [Hemrika 1999]; K353A (enzyme loses the ability to effectively oxidize chloride but can still function as bromoperoxidase, no clear pH-optimum) [Hemrika 1999]; R360A (enzyme loses the ability to effectively oxidize chloride but can still function as bromoperoxidase) [Hemrika 1999]; R490A (enzyme loses the ability to effectively oxidize chloride but can still function as bromoperoxidase) [Hemrika 1999]; D292A (chlorinating activity is drastically reduced to approximately 1%) [Macedo-Ribeiro 1999]; H404A (chlorinating activity is drastically reduced to approximately 1%) [Macedo-Ribeiro 1999]; F397H (12% of the activity of the wild-type enzyme (chlorination of monochlorodimedone), mutant enzyme shows enhancement of bromination activity under certain conditions, inactivation of the mutant enzyme by halide especially at low pH is observed during turnover) [Tanaka 2003]; S402A (1.8% of the activity of wild-type enzyme (chlorination of monochlorodimedone), mutation decreases activity, mutant enzyme still catalyzes efficiently oxidation of both Cl- and Br-) [Tanaka 2003]; P395D (10fold increase in brominating activity at pH 8) [Hasan 2006]; P395D/L241V/T343A (100fold increase in brominating activity at pH 8) [Hasan 2006]; P395D/L241V/T343A (100fold increase in brominating activity at pH 8, the brominating activity at pH 5 was increased by a factor of 6) [Hasan 2006]; P395D/L241V/T343A (40fold increase in brominating activity at pH 8) [Hasan 2006]; P395E (10fold increase in brominating activity at pH 8) [Hasan 2006]; P395H/A399S (5fold increase in brominating activity at pH 8) [Hasan 2006]; P395T (6fold increase in brominating activity at pH 8) [Hasan 2006]; P395T/L241V (19fold increase in brominating activity at pH 8) [Hasan 2006]; P395T/L241V/T343A (20fold increase in brominating activity at pH 8) [Hasan 2006]; P395T/T343A (14fold increase in brominating activity at pH 8) [Hasan 2006]; R360C/I391V (5fold increase in brominating activity at pH 8) [Hasan 2006]; P395D/L241V/T343A (the mutant enzyme significantly reduces the levels of all tested microbes. This mutant has a much better potential for surface cleansing formulation at pH 8 than the wild-type enzyme) [Renirie 2008]
Variants in Curvularia inaequalis: P395D/L241V/T343A (mutant exhibits 5- to 100fold improved catalytic activity) [Gupta 2015]
Subunits in Curvularia inaequalis: x * 67488, calculation from nucleotide sequence [Simons 1995]; monomer [Winter 2009]
Molecular weight in Curvularia inaequalis: 67488 Da (x * 67488, calculation from nucleotide sequence) [Simons 1995]
pH optimum in Curvularia inaequalis: 4 (oxidation of 2,2'-azino-bis(3-ethylbenzthiazoline-6-sulfonic acid)) [ten Brink 2000]; 7 (brominating activity of mutant enzyme H404A) [Renirie 2000]; 5 (chlorination of monochlorodimedone) [Hemrika 1999]; 4.5 (recombinant CVPO and mutant enzyme S402A) [Tanaka 2003]; 5-6 [Renirie 2010]; 5.5 (the wild type enzyme shows maximal activity at a pH of 5.5, but at pH of 7.7, its activity is decreased a 1000fold) [Persoon 2013]
pH range in Curvularia inaequalis: 3.5-5.5 (pH 3.5: about 70% of maximal activity, pH 5.5: about 45% of maximal activity) [Tanaka 2003]
Thermal stability in Curvularia inaequalis: 80 °C (initial decrease of activity, after which the enzyme remains stable for 6.5 h) [Van Schijndel 1994]
Stability in Curvularia inaequalis: VCPO is active in chlorination and singlet oxygenation in non-ionic microemulsions [Renirie 2009]
Oxidation stability in Curvularia inaequalis: the enzyme remains active 10 h corresponding to 125.000 turnover with respect to O2 [Renirie 2009]
Crystal structure in Curvularia inaequalis: vapor diffusion method. High-resolution crystal structure (1.5 A resolution) of the reaction of the phosphate monoester p-nitrophenylphosphate with apo-VCPO exhibits a trapped intermediate of the phosphohydrolase reaction [de Macedo-Ribeiro 2008]; enzyme crystal structure analysis, PDB ID 1IDQ. Computational modeling is performed using a combination of molecular mechanics (MM), molecular dynamics (MD), and density functional theory (DFT) calculations on cluster models [Mubarak 2020]
Cloning in Curvularia inaequalis: expression in Saccharomyces cerevisiae [Hemrika 1999, Macedo-Ribeiro 1999]; recombinant CPO and mutant enzymes S402A and F397H are overexpressed as apoenzyme in Saccharomyces cerevisiae [Tanaka 2003]; expression in Escherichia coli [Hasan 2006]; expressed in Saccharomyces cerevisiae [Renirie 2010]
Purification in Curvularia inaequalis: recombinant CPO and mutant enzymes S402A and F397H are overexpressed as apoenzyme in Saccharomyces cerevisiae [Tanaka 2003]
Application in Curvularia inaequalis: diagnostics (the observed bactericidal and virucidal activity of the alkalophilic P395D/L241V/T343A mutant of vanadium chloroperoxidase is an important step forward in the application of this robust enzyme as a component in disinfection formulations) [Renirie 2008]; synthesis (enzyme converts both aromatic and aliphatic alkenes into the corresponding halohydrins. Variation of pH value and addtion of ethanol as solvent leads to variation of product mixtures) [Dong 2017]
Names used in Curvularia inaequalis: CPO [Ortiz-Bermudez 2003]; vanadium chloroperoxidase [Tanaka 2003, Tanaka 2004, Hasan 2006, Renirie 2008, Hoogenkamp 2009, Winter 2009, Renirie 2010, Renirie 2009, Persoon 2013, Mubarak 2020, Anderson 2020]; vCPO [Tanaka 2003, Hasan 2006, de Macedo-Ribeiro 2008, Renirie 2008, Zhang 2008, Renirie 2010, Renirie 2009, Persoon 2013, Gupta 2015, Anderson 2020]; vanadium-containing peroxidase [Zhang 2008]; vanadium-containing chloroperoxidase [Geethalakshmi 2009]; vanadium haloperoxidase [Mubarak 2020]; chloroperoxidase [McLauchlan 2018]; V-containing-haloperoxidase [McLauchlan 2018]; vanadium-dependent chloroperoxidase [McLauchlan 2018]; vanadium-dependent haloperoxidase [McLauchlan 2018]; cf. EC 1.11.1.10 [Anderson 2020]

Protein in Burkholderia pyrrocinia: studied in [Wiesner 1988, Bongs 1993]
Natural substrates and products in Burkholderia pyrrocinia: 4-(2-amino-3-chlorophenyl)pyrrole + Cl- + H2O2 -> aminopyrrolnitrin + ? (enzyme is involved in the biosynthesis of the antibiotic pyrrolnitrin) [Wiesner 1988]
Substrates and products in Burkholderia pyrrocinia: 4-(2-amino-3-chlorophenyl)pyrrole + Cl- + H2O2 -> aminopyrrolnitrin + ? [Wiesner 1988]; indole + Cl- + H2O2 -> oxindole + monochloroindole + H2O [Wiesner 1988]; monochlorodimedon + Cl- + H2O2 -> dichlorodimedon + H2O (no activity) [Wiesner 1988, Bongs 1993]; monochlorodimedone + Br- + H2O2 -> ? [Wiesner 1988, Bongs 1993]; no peroxidase activity, no catalase activity [Wiesner 1988]; 2 3-chloro-4-(3-chloro-2-nitrophenyl)pyrrole + 3 Cl- + H2O2 -> 2,3-dichloro-4-(3-chloro-2-nitrophenyl)pyrrole + 2,3,5-trichloro-4-(3-chloro-2-nitrophenyl)pyrrole (chlorination in the pyrrole ring) [Bongs 1993]
Cofactors in Burkholderia pyrrocinia: non-heme chloroperoxidase [Wiesner 1988, Bongs 1993]
Inhibitors (-) in Burkholderia pyrrocinia: azide (no inhibition) [Wiesner 1988]; F- (0.18 mM, 50% inhibition) [Wiesner 1988]; H2O2 (above 50 mM) [Wiesner 1988]; KCN (0.01 mM, 50% inhibition) [Wiesner 1988]
KM in Burkholderia pyrrocinia: 4.7 mM for H2O2 [Wiesner 1988]; 30 mM for Br- [Wiesner 1988]
Specific activity in Burkholderia pyrrocinia: 3.24 µmol/min/mg (bromoperoxidase activity) [Wiesner 1988]; 4.23 µmol/min/mg (chloroperoxidase activity) [Wiesner 1988]
Subunits in Burkholderia pyrrocinia: dimer (2 * 32000, SDS-PAGE) [Wiesner 1988]
Molecular weight in Burkholderia pyrrocinia: 32000 Da (2 * 32000, SDS-PAGE) [Wiesner 1988]; 64000 Da [Wiesner 1988]
pH optimum in Burkholderia pyrrocinia: 4-4.5 [Wiesner 1988]
Temperature optimum in Burkholderia pyrrocinia: 60 °C [Wiesner 1988]
pH stability in Burkholderia pyrrocinia: 3.5-8.5 (stable) [Wiesner 1988]
Thermal stability in Burkholderia pyrrocinia: 60 °C (2 h, stable) [Wiesner 1988]; 70 °C (10 min, 50% loss of activity) [Wiesner 1988]
Storage in Burkholderia pyrrocinia: 4°C, 0.1 M sodium acetate buffer, pH 3.5-5.5, 0.1 M ammonium acetate buffer, pH 6.0-7.0, 0.1 M potassium phosphate buffer, pH 7.0-8.5, stable for over 2 months [Wiesner 1988]

References:
[ten Brink 2000] ten Brink, H.B.; Dekker, H.L.; Schoemaker, H.E.; Wever, R. Oxidation reactions catalyzed by vanadium chloroperoxidase from Curvularia inaequalis (2000), J. Inorg. Biochem., 80, 91-98.
[Barnett 1997] Barnett, P.; Kruitbosch, D.L.; Hemrika, W.; Dekker, H.L.; Wever, R. The regulation of the vanadium chloroperoxidase from Curvularia inaequalis (1997), Biochim. Biophys. Acta, 1352, 73-84.
[Renirie 2000] Renirie, R.; Hemrika, W.; Wever, R. Peroxidase and phosphatase activity of active-site mutants of vanadium chloroperoxidase from the fungus Curvularia inaequalis. Implications for the catalytic mechanisms (2000), J. Biol. Chem., 275, 11650-11657.
[Hemrika 1999] Hemrika, W.; Renirie, R.; Macedo-Ribeiro, S.; Messerschmidt, A.; Wever, R. Heterologous expression of the vanadium-containing chloroperoxidase from Curvularia inaequalis in Saccharomyces cerevisiae and site-directed mutagenesis of the active site residues His496, Lys353, Arg360, and Arg490 (1999), J. Biol. Chem., 274, 23820-23827.
[Simons 1995] Simons, B.H.; Barnett, P.; Vollenbroek, E.G.M.; Dekker, H.L.; Muijsers, A.O.; Messerschmidt, A.; Wever, R. Primary structure and characterization of the vanadium chloroperoxidase from the fungus Curvularia inaequalis (1995), Eur. J. Biochem., 229, 566-574.
[Van Schijndel 1994] Van Schijndel, J.W.; Barnett, P.; Roelse, J.; Vollenbroek, E.G.; Wever, R. The stability and steady-state kinetics of vanadium chloroperoxidase from the fungus Curvularia inaequalis (1994), Eur. J. Biochem., 225, 151-157.
[Macedo-Ribeiro 1999] Macedo-Ribeiro, S.; Hemrika, W.; Renirie, R.; Wever, R.; Messerschmidt, A. X-ray crystal structures of active site mutants of the vanadium-containing chloroperoxidase from the fungus Curvularia inaequalis (1999), J. Biol. Inorg. Chem., 4, 209-219.
[Wiesner 1988] Wiesner, W.; van Pee, K.H.; Lingens, F. Purification and characterization of a novel bacterial non-heme chloroperoxidase from Pseudomonas pyrrocinia (1988), J. Biol. Chem., 263, 13725-13732.
[Bongs 1993] Bongs, G.; van Pee, K.H. Enzymic chlorination using bacterial nonheme haloperoxidases (1993), Enzyme Microb. Technol., 16, 53-60.
[Ortiz-Bermudez 2003] Ortiz-Bermudez, P.; Srebotnik, E.; Hammel, K.E. Chlorination and cleavage of lignin structures by fungal chloroperoxidases (2003), Appl. Environ. Microbiol., 69, 5015-5018.
[Tanaka 2003] Tanaka, N.; Hasan, Z.; Wever, R. Kinetic characterization of active site mutants Ser402Ala and Phe397His of vanadium chloroperoxidase from the fungus Curvularia inaequalis (2003), Inorg. Chim. Acta, 356, 288-296.
[Tanaka 2004] Tanaka, N.; Wever, R. Inhibition of vanadium chloroperoxidase from the fungus Curvularia inaequalis by hydroxylamine, hydrazine and azide and inactivation by phosphate (2004), J. Inorg. Biochem., 98, 625-631.
[Hasan 2006] Hasan, Z.; Renirie, R.; Kerkman, R.; Ruijssenaars, H.J.; Hartog, A.F.; Wever, R. Laboratory-evolved vanadium chloroperoxidase exhibits 100-fold higher halogenating activity at alkaline pH: catalytic effects from first and second coordination sphere mutations (2006), J. Biol. Chem., 281, 9738-9744.
[de Macedo-Ribeiro 2008] de Macedo-Ribeiro, S.; Renirie, R.; Wever, R.; Messerschmidt, A. Crystal structure of a trapped phosphate intermediate in vanadium apochloroperoxidase catalyzing a dephosphorylation reaction (2008), Biochemistry, 47, 929-934.
[Renirie 2008] Renirie, R.; Dewilde, A.; Pierlot, C.; Wever, R.; Hober, D.; Aubry, J.M. Bactericidal and virucidal activity of the alkalophilic P395D/L241V/T343A mutant of vanadium chloroperoxidase (2008), J. Appl. Microbiol., 105, 264-270.
[Zhang 2008] Zhang, Y.; Gascon, J.A. QM/MM investigation of structure and spectroscopic properties of a vanadium-containing peroxidase (2008), J. Inorg. Biochem., 102, 1684-1690.
[Hoogenkamp 2009] Hoogenkamp, M.A.; Crielaard, W.; ten Cate, J.M.; Wever, R.; Hartog, A.F.; Renirie, R. Antimicrobial activity of vanadium chloroperoxidase on planktonic Streptococcus mutans cells and Streptococcus mutans biofilms (2009), Caries Res., 43, 334-338.
[Winter 2009] Winter, J.; Moore, B. Exploring the chemistry and biology of vanadium-dependent haloperoxidases (2009), J. Biol. Chem., 284, 18577-18581.
[Geethalakshmi 2009] Geethalakshmi, K.R.; Waller, M.P.; Thiel, W.; Buehl, M. 51V NMR chemical shifts calculated from QM/MM models of peroxo forms of vanadium haloperoxidases (2009), J. Phys. Chem. B, 113, 4456-4465.
[Renirie 2010] Renirie, R.; Charnock, J.M.; Garner, C.D.; Wever, R. Vanadium K-edge XAS studies on the native and peroxo-forms of vanadium chloroperoxidase from Curvularia inaequalis (2010), J. Inorg. Biochem., 104, 657-664.
[Renirie 2009] Renirie, R.; Pierlot, C.; Wever, R.; Aubry, J. Singlet oxygenation in microemulsion catalysed by vanadium chloroperoxidase (2009), J. Mol. Catal. B, 56, 259-264.
[Persoon 2013] Persoon, I.F.; Hoogenkamp, M.A.; Bury, A.; Wesselink, P.R.; Hartog, A.F.; Wever, R.; Crielaard, W. Antimicrobial effect of a modified vanadium chloroperoxidase on Enterococcus faecalis biofilms at root canal pH (2013), J. Endod., 39, 1035-1038.
[Dong 2017] Dong, J.J.; Fernandez-Fueyo, E.; Li, J.; Guo, Z.; Renirie, R.; Wever, R.; Hollmann, F. Halofunctionalization of alkenes by vanadium chloroperoxidase from Curvularia inaequalis (2017), Chem. Commun. (Camb.), 53, 6207-6210 .
[Gupta 2015] Gupta, R.; Hou, G.; Renirie, R.; Wever, R.; Polenova, T. 51V NMR crystallography of vanadium chloroperoxidase and its directed evolution P395D/L241V/T343A mutant protonation environments of the active site (2015), J. Am. Chem. Soc., 137, 5618-5628 .
[Mubarak 2020] Mubarak, M.; Gerard, E.; Blanford, C.; Hay, S.; De Visser, S. How do vanadium chloroperoxidases generate hypochlorite from hydrogen peroxide and chloride? A computational study (2020), ACS Catal., 10, 14067-14079 .
[McLauchlan 2018] McLauchlan, C.C.; Murakami, H.A.; Wallace, C.A.; Crans, D.C. Coordination environment changes of the vanadium in vanadium-dependent haloperoxidase enzymes (2018), J. Inorg. Biochem., 186, 267-279 .
[Anderson 2020] Anderson, G.A.; Behera, R.N.; Gomatam, R. Calculation of higher protonation states and of a new resting state for vanadium chloroperoxidase using QM/MM, with an atom-in-molecules analysis (2020), J. Mol. Graph. Model., 99, 107624 .